Pathway figure: Search for Biomarkers and Treatments in Chagas Disease: Insights From TGF-Beta Studies and Immunogenetics
Paper: The Search for Biomarkers and Treatments in Chagas Disease: Insights From TGF-Beta Studies and Immunogenetics. Roberto Rodrigues Ferreira, et al. Front Cell Infect Microbiol. 2021;11:767576. PMC8847772, F1
Automatic matches of the figure's words to Homo sapiens gene names (unchecked): HLA-P, LAP, SMAD7, SMAD4, SMAD2, SMAD3

Caption: A scheme for (A) TGF-β activation, (B) alternative pathway, (C) Classic pathway and, (D) TGF-β inhibitors.
